PCB 180 (part 17 of 17)
Mus musculus, Comparative Toxicogenomics Database, MeSH C410127

- [2,4,4'-trichlorobiphenyl co-treated with 2,5,2',5'-tetrachlorobiphenyl co-treated with 2,4,5,2',5'-pentachlorobiphenyl co-treated with 2,2',3',4,4',5-hexachlorobiphenyl co-treated with 2,4,5,2',4',5'-hexachlorobiphenyl co-treated with PCB 180] results in increased expression of USP43 mRNA (PMID 25510870)
- [2,4,4'-trichlorobiphenyl co-treated with 2,5,2',5'-tetrachlorobiphenyl co-treated with 2,4,5,2',5'-pentachlorobiphenyl co-treated with 2,2',3',4,4',5-hexachlorobiphenyl co-treated with 2,4,5,2',4',5'-hexachlorobiphenyl co-treated with PCB 180] results in increased expression of USP44 mRNA (PMID 25510870)
- [2,4,4'-trichlorobiphenyl co-treated with 2,5,2',5'-tetrachlorobiphenyl co-treated with 2,4,5,2',5'-pentachlorobiphenyl co-treated with 2,2',3',4,4',5-hexachlorobiphenyl co-treated with 2,4,5,2',4',5'-hexachlorobiphenyl co-treated with PCB 180] results in increased expression of USP49 mRNA (PMID 25510870)
- [2,4,4'-trichlorobiphenyl co-treated with 2,5,2',5'-tetrachlorobiphenyl co-treated with 2,4,5,2',5'-pentachlorobiphenyl co-treated with 2,2',3',4,4',5-hexachlorobiphenyl co-treated with 2,4,5,2',4',5'-hexachlorobiphenyl co-treated with PCB 180] results in decreased expression of UTS2 mRNA (PMID 25510870)
- [2,4,4'-trichlorobiphenyl co-treated with 2,5,2',5'-tetrachlorobiphenyl co-treated with 2,4,5,2',5'-pentachlorobiphenyl co-treated with 2,2',3',4,4',5-hexachlorobiphenyl co-treated with 2,4,5,2',4',5'-hexachlorobiphenyl co-treated with PCB 180] results in decreased expression of UTS2B mRNA (PMID 25510870)
- [2,4,4'-trichlorobiphenyl co-treated with 2,5,2',5'-tetrachlorobiphenyl co-treated with 2,4,5,2',5'-pentachlorobiphenyl co-treated with 2,2',3',4,4',5-hexachlorobiphenyl co-treated with 2,4,5,2',4',5'-hexachlorobiphenyl co-treated with PCB 180] results in decreased expression of UXS1 mRNA (PMID 25510870)
- [2,4,4'-trichlorobiphenyl co-treated with 2,5,2',5'-tetrachlorobiphenyl co-treated with 2,4,5,2',5'-pentachlorobiphenyl co-treated with 2,2',3',4,4',5-hexachlorobiphenyl co-treated with 2,4,5,2',4',5'-hexachlorobiphenyl co-treated with PCB 180] results in decreased expression of V1RA8 mRNA (PMID 25510870)
- [2,4,4'-trichlorobiphenyl co-treated with 2,5,2',5'-tetrachlorobiphenyl co-treated with 2,4,5,2',5'-pentachlorobiphenyl co-treated with 2,2',3',4,4',5-hexachlorobiphenyl co-treated with 2,4,5,2',4',5'-hexachlorobiphenyl co-treated with PCB 180] results in decreased expression of VAMP1 mRNA (PMID 25510870)
- [2,4,4'-trichlorobiphenyl co-treated with 2,5,2',5'-tetrachlorobiphenyl co-treated with 2,4,5,2',5'-pentachlorobiphenyl co-treated with 2,2',3',4,4',5-hexachlorobiphenyl co-treated with 2,4,5,2',4',5'-hexachlorobiphenyl co-treated with PCB 180] results in increased expression of VEGFD mRNA (PMID 25510870)
- [2,4,4'-trichlorobiphenyl co-treated with 2,5,2',5'-tetrachlorobiphenyl co-treated with 2,4,5,2',5'-pentachlorobiphenyl co-treated with 2,2',3',4,4',5-hexachlorobiphenyl co-treated with 2,4,5,2',4',5'-hexachlorobiphenyl co-treated with PCB 180] results in increased expression of VIPR1 mRNA (PMID 25510870)
- [2,4,4'-trichlorobiphenyl co-treated with 2,5,2',5'-tetrachlorobiphenyl co-treated with 2,4,5,2',5'-pentachlorobiphenyl co-treated with 2,2',3',4,4',5-hexachlorobiphenyl co-treated with 2,4,5,2',4',5'-hexachlorobiphenyl co-treated with PCB 180] results in decreased expression of VMN1R206 mRNA (PMID 25510870)
- [2,4,4'-trichlorobiphenyl co-treated with 2,5,2',5'-tetrachlorobiphenyl co-treated with 2,4,5,2',5'-pentachlorobiphenyl co-treated with 2,2',3',4,4',5-hexachlorobiphenyl co-treated with 2,4,5,2',4',5'-hexachlorobiphenyl co-treated with PCB 180] results in decreased expression of VMN1R231 mRNA (PMID 25510870)
- [2,4,4'-trichlorobiphenyl co-treated with 2,5,2',5'-tetrachlorobiphenyl co-treated with 2,4,5,2',5'-pentachlorobiphenyl co-treated with 2,2',3',4,4',5-hexachlorobiphenyl co-treated with 2,4,5,2',4',5'-hexachlorobiphenyl co-treated with PCB 180] results in decreased expression of VMN1R65 mRNA (PMID 25510870)
- [2,4,4'-trichlorobiphenyl co-treated with 2,5,2',5'-tetrachlorobiphenyl co-treated with 2,4,5,2',5'-pentachlorobiphenyl co-treated with 2,2',3',4,4',5-hexachlorobiphenyl co-treated with 2,4,5,2',4',5'-hexachlorobiphenyl co-treated with PCB 180] results in increased expression of VMN2R121 mRNA (PMID 25510870)
- [2,4,4'-trichlorobiphenyl co-treated with 2,5,2',5'-tetrachlorobiphenyl co-treated with 2,4,5,2',5'-pentachlorobiphenyl co-treated with 2,2',3',4,4',5-hexachlorobiphenyl co-treated with 2,4,5,2',4',5'-hexachlorobiphenyl co-treated with PCB 180] results in increased expression of VMN2R123 mRNA (PMID 25510870)
- [2,4,4'-trichlorobiphenyl co-treated with 2,5,2',5'-tetrachlorobiphenyl co-treated with 2,4,5,2',5'-pentachlorobiphenyl co-treated with 2,2',3',4,4',5-hexachlorobiphenyl co-treated with 2,4,5,2',4',5'-hexachlorobiphenyl co-treated with PCB 180] results in decreased expression of VMN2R28 mRNA (PMID 25510870)
- [2,4,4'-trichlorobiphenyl co-treated with 2,5,2',5'-tetrachlorobiphenyl co-treated with 2,4,5,2',5'-pentachlorobiphenyl co-treated with 2,2',3',4,4',5-hexachlorobiphenyl co-treated with 2,4,5,2',4',5'-hexachlorobiphenyl co-treated with PCB 180] results in increased expression of VMN2R85 mRNA (PMID 25510870)
- [2,4,4'-trichlorobiphenyl co-treated with 2,5,2',5'-tetrachlorobiphenyl co-treated with 2,4,5,2',5'-pentachlorobiphenyl co-treated with 2,2',3',4,4',5-hexachlorobiphenyl co-treated with 2,4,5,2',4',5'-hexachlorobiphenyl co-treated with PCB 180] results in increased expression of VMN2R86 mRNA (PMID 25510870)
- [2,4,4'-trichlorobiphenyl co-treated with 2,5,2',5'-tetrachlorobiphenyl co-treated with 2,4,5,2',5'-pentachlorobiphenyl co-treated with 2,2',3',4,4',5-hexachlorobiphenyl co-treated with 2,4,5,2',4',5'-hexachlorobiphenyl co-treated with PCB 180] results in increased expression of VMN2R89 mRNA (PMID 25510870)
- [2,4,4'-trichlorobiphenyl co-treated with 2,5,2',5'-tetrachlorobiphenyl co-treated with 2,4,5,2',5'-pentachlorobiphenyl co-treated with 2,2',3',4,4',5-hexachlorobiphenyl co-treated with 2,4,5,2',4',5'-hexachlorobiphenyl co-treated with PCB 180] results in increased expression of VSIG10 mRNA (PMID 25510870)
- [2,4,4'-trichlorobiphenyl co-treated with 2,5,2',5'-tetrachlorobiphenyl co-treated with 2,4,5,2',5'-pentachlorobiphenyl co-treated with 2,2',3',4,4',5-hexachlorobiphenyl co-treated with 2,4,5,2',4',5'-hexachlorobiphenyl co-treated with PCB 180] results in decreased expression of VSTM2L mRNA (PMID 25510870)
- [2,4,4'-trichlorobiphenyl co-treated with 2,5,2',5'-tetrachlorobiphenyl co-treated with 2,4,5,2',5'-pentachlorobiphenyl co-treated with 2,2',3',4,4',5-hexachlorobiphenyl co-treated with 2,4,5,2',4',5'-hexachlorobiphenyl co-treated with PCB 180] results in decreased expression of VTCN1 mRNA (PMID 25510870)
- [2,4,4'-trichlorobiphenyl co-treated with 2,5,2',5'-tetrachlorobiphenyl co-treated with 2,4,5,2',5'-pentachlorobiphenyl co-treated with 2,2',3',4,4',5-hexachlorobiphenyl co-treated with 2,4,5,2',4',5'-hexachlorobiphenyl co-treated with PCB 180] results in decreased expression of VWC2L mRNA (PMID 25510870)
- [2,4,4'-trichlorobiphenyl co-treated with 2,5,2',5'-tetrachlorobiphenyl co-treated with 2,4,5,2',5'-pentachlorobiphenyl co-treated with 2,2',3',4,4',5-hexachlorobiphenyl co-treated with 2,4,5,2',4',5'-hexachlorobiphenyl co-treated with PCB 180] results in decreased expression of WASF3 mRNA (PMID 25510870)
- [2,4,4'-trichlorobiphenyl co-treated with 2,5,2',5'-tetrachlorobiphenyl co-treated with 2,4,5,2',5'-pentachlorobiphenyl co-treated with 2,2',3',4,4',5-hexachlorobiphenyl co-treated with 2,4,5,2',4',5'-hexachlorobiphenyl co-treated with PCB 180] results in decreased expression of WDR41 mRNA (PMID 25510870)
- [2,4,4'-trichlorobiphenyl co-treated with 2,5,2',5'-tetrachlorobiphenyl co-treated with 2,4,5,2',5'-pentachlorobiphenyl co-treated with 2,2',3',4,4',5-hexachlorobiphenyl co-treated with 2,4,5,2',4',5'-hexachlorobiphenyl co-treated with PCB 180] results in increased expression of WDR45B mRNA (PMID 25510870)
- [2,4,4'-trichlorobiphenyl co-treated with 2,5,2',5'-tetrachlorobiphenyl co-treated with 2,4,5,2',5'-pentachlorobiphenyl co-treated with 2,2',3',4,4',5-hexachlorobiphenyl co-treated with 2,4,5,2',4',5'-hexachlorobiphenyl co-treated with PCB 180] results in decreased expression of WDR72 mRNA (PMID 25510870)
- [2,4,4'-trichlorobiphenyl co-treated with 2,5,2',5'-tetrachlorobiphenyl co-treated with 2,4,5,2',5'-pentachlorobiphenyl co-treated with 2,2',3',4,4',5-hexachlorobiphenyl co-treated with 2,4,5,2',4',5'-hexachlorobiphenyl co-treated with PCB 180] results in increased expression of WDR95 mRNA (PMID 25510870)
- [2,4,4'-trichlorobiphenyl co-treated with 2,5,2',5'-tetrachlorobiphenyl co-treated with 2,4,5,2',5'-pentachlorobiphenyl co-treated with 2,2',3',4,4',5-hexachlorobiphenyl co-treated with 2,4,5,2',4',5'-hexachlorobiphenyl co-treated with PCB 180] results in decreased expression of WFDC2 mRNA (PMID 25510870)
- [2,4,4'-trichlorobiphenyl co-treated with 2,5,2',5'-tetrachlorobiphenyl co-treated with 2,4,5,2',5'-pentachlorobiphenyl co-treated with 2,2',3',4,4',5-hexachlorobiphenyl co-treated with 2,4,5,2',4',5'-hexachlorobiphenyl co-treated with PCB 180] results in decreased expression of WNT2B mRNA (PMID 25510870)
- [2,4,4'-trichlorobiphenyl co-treated with 2,5,2',5'-tetrachlorobiphenyl co-treated with 2,4,5,2',5'-pentachlorobiphenyl co-treated with 2,2',3',4,4',5-hexachlorobiphenyl co-treated with 2,4,5,2',4',5'-hexachlorobiphenyl co-treated with PCB 180] results in decreased expression of WNT8B mRNA (PMID 25510870)
- [2,4,4'-trichlorobiphenyl co-treated with 2,5,2',5'-tetrachlorobiphenyl co-treated with 2,4,5,2',5'-pentachlorobiphenyl co-treated with 2,2',3',4,4',5-hexachlorobiphenyl co-treated with 2,4,5,2',4',5'-hexachlorobiphenyl co-treated with PCB 180] results in increased expression of WWOX mRNA (PMID 25510870)
- [2,4,4'-trichlorobiphenyl co-treated with 2,5,2',5'-tetrachlorobiphenyl co-treated with 2,4,5,2',5'-pentachlorobiphenyl co-treated with 2,2',3',4,4',5-hexachlorobiphenyl co-treated with 2,4,5,2',4',5'-hexachlorobiphenyl co-treated with PCB 180] results in decreased expression of XCR1 mRNA (PMID 25510870)
- [2,4,4'-trichlorobiphenyl co-treated with 2,5,2',5'-tetrachlorobiphenyl co-treated with 2,4,5,2',5'-pentachlorobiphenyl co-treated with 2,2',3',4,4',5-hexachlorobiphenyl co-treated with 2,4,5,2',4',5'-hexachlorobiphenyl co-treated with PCB 180] results in decreased expression of XK mRNA (PMID 25510870)
- [2,4,4'-trichlorobiphenyl co-treated with 2,5,2',5'-tetrachlorobiphenyl co-treated with 2,4,5,2',5'-pentachlorobiphenyl co-treated with 2,2',3',4,4',5-hexachlorobiphenyl co-treated with 2,4,5,2',4',5'-hexachlorobiphenyl co-treated with PCB 180] results in increased expression of XKR7 mRNA (PMID 25510870)
- [2,4,4'-trichlorobiphenyl co-treated with 2,5,2',5'-tetrachlorobiphenyl co-treated with 2,4,5,2',5'-pentachlorobiphenyl co-treated with 2,2',3',4,4',5-hexachlorobiphenyl co-treated with 2,4,5,2',4',5'-hexachlorobiphenyl co-treated with PCB 180] results in increased expression of XPO7 mRNA (PMID 25510870)
- [2,4,4'-trichlorobiphenyl co-treated with 2,5,2',5'-tetrachlorobiphenyl co-treated with 2,4,5,2',5'-pentachlorobiphenyl co-treated with 2,2',3',4,4',5-hexachlorobiphenyl co-treated with 2,4,5,2',4',5'-hexachlorobiphenyl co-treated with PCB 180] results in increased expression of YPEL1 mRNA (PMID 25510870)
- [2,4,4'-trichlorobiphenyl co-treated with 2,5,2',5'-tetrachlorobiphenyl co-treated with 2,4,5,2',5'-pentachlorobiphenyl co-treated with 2,2',3',4,4',5-hexachlorobiphenyl co-treated with 2,4,5,2',4',5'-hexachlorobiphenyl co-treated with PCB 180] results in increased expression of ZBTB10 mRNA (PMID 25510870)
- [2,4,4'-trichlorobiphenyl co-treated with 2,5,2',5'-tetrachlorobiphenyl co-treated with 2,4,5,2',5'-pentachlorobiphenyl co-treated with 2,2',3',4,4',5-hexachlorobiphenyl co-treated with 2,4,5,2',4',5'-hexachlorobiphenyl co-treated with PCB 180] results in increased expression of ZBTB20 mRNA (PMID 25510870)
- [2,4,4'-trichlorobiphenyl co-treated with 2,5,2',5'-tetrachlorobiphenyl co-treated with 2,4,5,2',5'-pentachlorobiphenyl co-treated with 2,2',3',4,4',5-hexachlorobiphenyl co-treated with 2,4,5,2',4',5'-hexachlorobiphenyl co-treated with PCB 180] results in increased expression of ZBTB39 mRNA (PMID 25510870)
- [2,4,4'-trichlorobiphenyl co-treated with 2,5,2',5'-tetrachlorobiphenyl co-treated with 2,4,5,2',5'-pentachlorobiphenyl co-treated with 2,2',3',4,4',5-hexachlorobiphenyl co-treated with 2,4,5,2',4',5'-hexachlorobiphenyl co-treated with PCB 180] results in decreased expression of ZBTB49 mRNA (PMID 25510870)
- [2,4,4'-trichlorobiphenyl co-treated with 2,5,2',5'-tetrachlorobiphenyl co-treated with 2,4,5,2',5'-pentachlorobiphenyl co-treated with 2,2',3',4,4',5-hexachlorobiphenyl co-treated with 2,4,5,2',4',5'-hexachlorobiphenyl co-treated with PCB 180] results in decreased expression of ZBTB7B mRNA (PMID 25510870)
- [2,4,4'-trichlorobiphenyl co-treated with 2,5,2',5'-tetrachlorobiphenyl co-treated with 2,4,5,2',5'-pentachlorobiphenyl co-treated with 2,2',3',4,4',5-hexachlorobiphenyl co-treated with 2,4,5,2',4',5'-hexachlorobiphenyl co-treated with PCB 180] results in decreased expression of ZCCHC13 mRNA (PMID 25510870)
- [2,4,4'-trichlorobiphenyl co-treated with 2,5,2',5'-tetrachlorobiphenyl co-treated with 2,4,5,2',5'-pentachlorobiphenyl co-treated with 2,2',3',4,4',5-hexachlorobiphenyl co-treated with 2,4,5,2',4',5'-hexachlorobiphenyl co-treated with PCB 180] results in increased expression of ZEB1 mRNA (PMID 25510870)
- [2,4,4'-trichlorobiphenyl co-treated with 2,5,2',5'-tetrachlorobiphenyl co-treated with 2,4,5,2',5'-pentachlorobiphenyl co-treated with 2,2',3',4,4',5-hexachlorobiphenyl co-treated with 2,4,5,2',4',5'-hexachlorobiphenyl co-treated with PCB 180] results in increased expression of ZFHX4 mRNA (PMID 25510870)
- [2,4,4'-trichlorobiphenyl co-treated with 2,5,2',5'-tetrachlorobiphenyl co-treated with 2,4,5,2',5'-pentachlorobiphenyl co-treated with 2,2',3',4,4',5-hexachlorobiphenyl co-treated with 2,4,5,2',4',5'-hexachlorobiphenyl co-treated with PCB 180] results in increased expression of ZFP157 mRNA (PMID 25510870)
- [2,4,4'-trichlorobiphenyl co-treated with 2,5,2',5'-tetrachlorobiphenyl co-treated with 2,4,5,2',5'-pentachlorobiphenyl co-treated with 2,2',3',4,4',5-hexachlorobiphenyl co-treated with 2,4,5,2',4',5'-hexachlorobiphenyl co-treated with PCB 180] results in increased expression of ZFP182 mRNA (PMID 25510870)
- [2,4,4'-trichlorobiphenyl co-treated with 2,5,2',5'-tetrachlorobiphenyl co-treated with 2,4,5,2',5'-pentachlorobiphenyl co-treated with 2,2',3',4,4',5-hexachlorobiphenyl co-treated with 2,4,5,2',4',5'-hexachlorobiphenyl co-treated with PCB 180] results in increased expression of ZFP184 mRNA (PMID 25510870)
- [2,4,4'-trichlorobiphenyl co-treated with 2,5,2',5'-tetrachlorobiphenyl co-treated with 2,4,5,2',5'-pentachlorobiphenyl co-treated with 2,2',3',4,4',5-hexachlorobiphenyl co-treated with 2,4,5,2',4',5'-hexachlorobiphenyl co-treated with PCB 180] results in decreased expression of ZFP282 mRNA (PMID 25510870)
- [2,4,4'-trichlorobiphenyl co-treated with 2,5,2',5'-tetrachlorobiphenyl co-treated with 2,4,5,2',5'-pentachlorobiphenyl co-treated with 2,2',3',4,4',5-hexachlorobiphenyl co-treated with 2,4,5,2',4',5'-hexachlorobiphenyl co-treated with PCB 180] results in increased expression of ZFP366 mRNA (PMID 25510870)
- [2,4,4'-trichlorobiphenyl co-treated with 2,5,2',5'-tetrachlorobiphenyl co-treated with 2,4,5,2',5'-pentachlorobiphenyl co-treated with 2,2',3',4,4',5-hexachlorobiphenyl co-treated with 2,4,5,2',4',5'-hexachlorobiphenyl co-treated with PCB 180] results in decreased expression of ZFP367 mRNA (PMID 25510870)
- [2,4,4'-trichlorobiphenyl co-treated with 2,5,2',5'-tetrachlorobiphenyl co-treated with 2,4,5,2',5'-pentachlorobiphenyl co-treated with 2,2',3',4,4',5-hexachlorobiphenyl co-treated with 2,4,5,2',4',5'-hexachlorobiphenyl co-treated with PCB 180] results in increased expression of ZFP369 mRNA (PMID 25510870)
- [2,4,4'-trichlorobiphenyl co-treated with 2,5,2',5'-tetrachlorobiphenyl co-treated with 2,4,5,2',5'-pentachlorobiphenyl co-treated with 2,2',3',4,4',5-hexachlorobiphenyl co-treated with 2,4,5,2',4',5'-hexachlorobiphenyl co-treated with PCB 180] results in decreased expression of ZFP36L3 mRNA (PMID 25510870)
- [2,4,4'-trichlorobiphenyl co-treated with 2,5,2',5'-tetrachlorobiphenyl co-treated with 2,4,5,2',5'-pentachlorobiphenyl co-treated with 2,2',3',4,4',5-hexachlorobiphenyl co-treated with 2,4,5,2',4',5'-hexachlorobiphenyl co-treated with PCB 180] results in decreased expression of ZFP385C mRNA (PMID 25510870)
- [2,4,4'-trichlorobiphenyl co-treated with 2,5,2',5'-tetrachlorobiphenyl co-treated with 2,4,5,2',5'-pentachlorobiphenyl co-treated with 2,2',3',4,4',5-hexachlorobiphenyl co-treated with 2,4,5,2',4',5'-hexachlorobiphenyl co-treated with PCB 180] results in increased expression of ZFP397 mRNA (PMID 25510870)
- [2,4,4'-trichlorobiphenyl co-treated with 2,5,2',5'-tetrachlorobiphenyl co-treated with 2,4,5,2',5'-pentachlorobiphenyl co-treated with 2,2',3',4,4',5-hexachlorobiphenyl co-treated with 2,4,5,2',4',5'-hexachlorobiphenyl co-treated with PCB 180] results in decreased expression of ZFP42 mRNA (PMID 25510870)
- [2,4,4'-trichlorobiphenyl co-treated with 2,5,2',5'-tetrachlorobiphenyl co-treated with 2,4,5,2',5'-pentachlorobiphenyl co-treated with 2,2',3',4,4',5-hexachlorobiphenyl co-treated with 2,4,5,2',4',5'-hexachlorobiphenyl co-treated with PCB 180] results in increased expression of ZFP422 mRNA (PMID 25510870)
- [2,4,4'-trichlorobiphenyl co-treated with 2,5,2',5'-tetrachlorobiphenyl co-treated with 2,4,5,2',5'-pentachlorobiphenyl co-treated with 2,2',3',4,4',5-hexachlorobiphenyl co-treated with 2,4,5,2',4',5'-hexachlorobiphenyl co-treated with PCB 180] results in decreased expression of ZFP459 mRNA (PMID 25510870)
- [2,4,4'-trichlorobiphenyl co-treated with 2,5,2',5'-tetrachlorobiphenyl co-treated with 2,4,5,2',5'-pentachlorobiphenyl co-treated with 2,2',3',4,4',5-hexachlorobiphenyl co-treated with 2,4,5,2',4',5'-hexachlorobiphenyl co-treated with PCB 180] results in decreased expression of ZFP467 mRNA (PMID 25510870)
- [2,4,4'-trichlorobiphenyl co-treated with 2,5,2',5'-tetrachlorobiphenyl co-treated with 2,4,5,2',5'-pentachlorobiphenyl co-treated with 2,2',3',4,4',5-hexachlorobiphenyl co-treated with 2,4,5,2',4',5'-hexachlorobiphenyl co-treated with PCB 180] results in increased expression of ZFP473 mRNA (PMID 25510870)
- [2,4,4'-trichlorobiphenyl co-treated with 2,5,2',5'-tetrachlorobiphenyl co-treated with 2,4,5,2',5'-pentachlorobiphenyl co-treated with 2,2',3',4,4',5-hexachlorobiphenyl co-treated with 2,4,5,2',4',5'-hexachlorobiphenyl co-treated with PCB 180] results in increased expression of ZFP523 mRNA (PMID 25510870)
- [2,4,4'-trichlorobiphenyl co-treated with 2,5,2',5'-tetrachlorobiphenyl co-treated with 2,4,5,2',5'-pentachlorobiphenyl co-treated with 2,2',3',4,4',5-hexachlorobiphenyl co-treated with 2,4,5,2',4',5'-hexachlorobiphenyl co-treated with PCB 180] results in increased expression of ZFP526 mRNA (PMID 25510870)
- [2,4,4'-trichlorobiphenyl co-treated with 2,5,2',5'-tetrachlorobiphenyl co-treated with 2,4,5,2',5'-pentachlorobiphenyl co-treated with 2,2',3',4,4',5-hexachlorobiphenyl co-treated with 2,4,5,2',4',5'-hexachlorobiphenyl co-treated with PCB 180] results in increased expression of ZFP57 mRNA (PMID 25510870)
- [2,4,4'-trichlorobiphenyl co-treated with 2,5,2',5'-tetrachlorobiphenyl co-treated with 2,4,5,2',5'-pentachlorobiphenyl co-treated with 2,2',3',4,4',5-hexachlorobiphenyl co-treated with 2,4,5,2',4',5'-hexachlorobiphenyl co-treated with PCB 180] results in increased expression of ZFP606 mRNA (PMID 25510870)
- [2,4,4'-trichlorobiphenyl co-treated with 2,5,2',5'-tetrachlorobiphenyl co-treated with 2,4,5,2',5'-pentachlorobiphenyl co-treated with 2,2',3',4,4',5-hexachlorobiphenyl co-treated with 2,4,5,2',4',5'-hexachlorobiphenyl co-treated with PCB 180] results in increased expression of ZFP646 mRNA (PMID 25510870)
- [2,4,4'-trichlorobiphenyl co-treated with 2,5,2',5'-tetrachlorobiphenyl co-treated with 2,4,5,2',5'-pentachlorobiphenyl co-treated with 2,2',3',4,4',5-hexachlorobiphenyl co-treated with 2,4,5,2',4',5'-hexachlorobiphenyl co-treated with PCB 180] results in increased expression of ZFP647 mRNA (PMID 25510870)
- [2,4,4'-trichlorobiphenyl co-treated with 2,5,2',5'-tetrachlorobiphenyl co-treated with 2,4,5,2',5'-pentachlorobiphenyl co-treated with 2,2',3',4,4',5-hexachlorobiphenyl co-treated with 2,4,5,2',4',5'-hexachlorobiphenyl co-treated with PCB 180] results in increased expression of ZFP7 mRNA (PMID 25510870)
- [2,4,4'-trichlorobiphenyl co-treated with 2,5,2',5'-tetrachlorobiphenyl co-treated with 2,4,5,2',5'-pentachlorobiphenyl co-treated with 2,2',3',4,4',5-hexachlorobiphenyl co-treated with 2,4,5,2',4',5'-hexachlorobiphenyl co-treated with PCB 180] results in increased expression of ZFP772 mRNA (PMID 25510870)
- [2,4,4'-trichlorobiphenyl co-treated with 2,5,2',5'-tetrachlorobiphenyl co-treated with 2,4,5,2',5'-pentachlorobiphenyl co-treated with 2,2',3',4,4',5-hexachlorobiphenyl co-treated with 2,4,5,2',4',5'-hexachlorobiphenyl co-treated with PCB 180] results in increased expression of ZFP868 mRNA (PMID 25510870)
- [2,4,4'-trichlorobiphenyl co-treated with 2,5,2',5'-tetrachlorobiphenyl co-treated with 2,4,5,2',5'-pentachlorobiphenyl co-treated with 2,2',3',4,4',5-hexachlorobiphenyl co-treated with 2,4,5,2',4',5'-hexachlorobiphenyl co-treated with PCB 180] results in increased expression of ZFP874B mRNA (PMID 25510870)
- [2,4,4'-trichlorobiphenyl co-treated with 2,5,2',5'-tetrachlorobiphenyl co-treated with 2,4,5,2',5'-pentachlorobiphenyl co-treated with 2,2',3',4,4',5-hexachlorobiphenyl co-treated with 2,4,5,2',4',5'-hexachlorobiphenyl co-treated with PCB 180] results in increased expression of ZFP933 mRNA (PMID 25510870)
- [2,4,4'-trichlorobiphenyl co-treated with 2,5,2',5'-tetrachlorobiphenyl co-treated with 2,4,5,2',5'-pentachlorobiphenyl co-treated with 2,2',3',4,4',5-hexachlorobiphenyl co-treated with 2,4,5,2',4',5'-hexachlorobiphenyl co-treated with PCB 180] results in increased expression of ZFP944 mRNA (PMID 25510870)
- [2,4,4'-trichlorobiphenyl co-treated with 2,5,2',5'-tetrachlorobiphenyl co-treated with 2,4,5,2',5'-pentachlorobiphenyl co-treated with 2,2',3',4,4',5-hexachlorobiphenyl co-treated with 2,4,5,2',4',5'-hexachlorobiphenyl co-treated with PCB 180] results in increased expression of ZIC4 mRNA (PMID 25510870)
- [2,4,4'-trichlorobiphenyl co-treated with 2,5,2',5'-tetrachlorobiphenyl co-treated with 2,4,5,2',5'-pentachlorobiphenyl co-treated with 2,2',3',4,4',5-hexachlorobiphenyl co-treated with 2,4,5,2',4',5'-hexachlorobiphenyl co-treated with PCB 180] results in decreased expression of ZKSCAN17 mRNA (PMID 25510870)
- [2,4,4'-trichlorobiphenyl co-treated with 2,5,2',5'-tetrachlorobiphenyl co-treated with 2,4,5,2',5'-pentachlorobiphenyl co-treated with 2,2',3',4,4',5-hexachlorobiphenyl co-treated with 2,4,5,2',4',5'-hexachlorobiphenyl co-treated with PCB 180] results in decreased expression of ZMYND15 mRNA (PMID 25510870)
- [2,4,4'-trichlorobiphenyl co-treated with 2,5,2',5'-tetrachlorobiphenyl co-treated with 2,4,5,2',5'-pentachlorobiphenyl co-treated with 2,2',3',4,4',5-hexachlorobiphenyl co-treated with 2,4,5,2',4',5'-hexachlorobiphenyl co-treated with PCB 180] results in decreased expression of ZNHIT6 mRNA (PMID 25510870)
- [2,4,4'-trichlorobiphenyl co-treated with 2,5,2',5'-tetrachlorobiphenyl co-treated with 2,4,5,2',5'-pentachlorobiphenyl co-treated with 2,2',3',4,4',5-hexachlorobiphenyl co-treated with 2,4,5,2',4',5'-hexachlorobiphenyl co-treated with PCB 180] results in increased expression of ZSCAN30 mRNA (PMID 25510870)
- [2,4,4'-trichlorobiphenyl co-treated with 2,5,2',5'-tetrachlorobiphenyl co-treated with 2,4,5,2',5'-pentachlorobiphenyl co-treated with 2,2',3',4,4',5-hexachlorobiphenyl co-treated with 2,4,5,2',4',5'-hexachlorobiphenyl co-treated with PCB 180] results in increased expression of ZSWIM6 mRNA (PMID 25510870)
- [2,4,4'-trichlorobiphenyl co-treated with 2,5,2',5'-tetrachlorobiphenyl co-treated with 2,4,5,2',5'-pentachlorobiphenyl co-treated with 2,2',3',4,4',5-hexachlorobiphenyl co-treated with 2,4,5,2',4',5'-hexachlorobiphenyl co-treated with PCB 180] results in increased expression of ZWILCH mRNA (PMID 25510870)

Effects on cell and tissue processes:
- PCB 180 inhibits the reaction [TNF protein results in decreased cell growth], in 3T3-L1 Cells (PMID 29704545)
- PCB 180 results in decreased cell population proliferation, in Cell Line, Tumor (PMID 25659934)
- [2,4,5,2',4',5'-hexachlorobiphenyl co-treated with PCB 180] results in increased cellular lipid metabolic process, in Adipocytes, Cell Line (PMID 24978599)
- [2,4,5,2',5'-pentachlorobiphenyl co-treated with 2,4,5,2',4',5'-hexachlorobiphenyl co-treated with PCB 180] results in increased cellular lipid metabolic process, in Adipocytes, Cell Line (PMID 24978599)
- [2,4,5,2',5'-pentachlorobiphenyl co-treated with PCB 180] results in increased cellular lipid metabolic process, in Adipocytes, Cell Line (PMID 24978599)
- PCB 180 results in increased cellular lipid metabolic process, in Adipocytes, Cell Line (PMID 24978599)
- PCB 180 results in increased detection of oxidative stress, in Cell Line, Tumor (PMID 25659934)
- [2,4,5,2',4',5'-hexachlorobiphenyl co-treated with PCB 180 co-treated with 2,4,5,2',5'-pentachlorobiphenyl] inhibits the reaction [Lipopolysaccharides results in increased endocytosis], in Macrophages, Cell Line (PMID 26141388)
- [2,4,5,2',4',5'-hexachlorobiphenyl co-treated with PCB 180] inhibits the reaction [Lipopolysaccharides results in increased endocytosis], in Macrophages, Cell Line (PMID 26141388)
- [2,4,5,2',5'-pentachlorobiphenyl co-treated with PCB 180] inhibits the reaction [Lipopolysaccharides results in increased endocytosis], in Macrophages, Cell Line (PMID 26141388)
- PCB 180 inhibits the reaction [Lipopolysaccharides results in increased endocytosis], in Macrophages, Cell Line (PMID 26141388)
- PCB 180 results in increased intracellular accumulation of glycerol, in 3T3-L1 Cells (PMID 39793953)
- [2,4,4'-trichlorobiphenyl co-treated with 2,5,2',5'-tetrachlorobiphenyl co-treated with 2,4,5,2',5'-pentachlorobiphenyl co-treated with 2,2',3',4,4',5-hexachlorobiphenyl co-treated with 2,4,5,2',4',5'-hexachlorobiphenyl co-treated with PCB 180 co-treated with APP protein modified form] results in decreased long-term memory (PMID 26480858)
